Tecomine
KEGG compound C09988
Also called: Tecomanine

Properties:
* Formula: C11H17NO
* Exact mass: 179.1310
* Mol weight: 179.26

Cross-references:
* CAS: 6878-83-7
* PubChem: 12174
* KNApSAcK: C00001983
* NIKKAJI: J54.368C
